cyanoginosin LR (part 2 of 2)
Mus musculus, Comparative Toxicogenomics Database, MeSH C057862

- sulforaphane inhibits the reaction [cyanoginosin LR results in increased expression of TNF mRNA] (PMID 21684301)
- Sirolimus inhibits the reaction [cyanoginosin LR results in increased expression of VEGFA protein] (PMID 36115647)
- 4-methylumbelliferone 8-carbaldehyde inhibits the reaction [cyanoginosin LR results in increased expression of XBP1 protein alternative form] (PMID 33290805)

Effects on cell and tissue processes:
- cyanoginosin LR results in increased apoptotic chromosome condensation, in Liver (PMID 26984711)
- cyanoginosin LR results in increased apoptotic process, in Testis (PMID 28414124)
- 4-methylumbelliferone 8-carbaldehyde inhibits the reaction [cyanoginosin LR results in increased autophagy], in Ovary (PMID 33290805)
- CAMKK2 protein affects the reaction [cyanoginosin LR results in increased autophagy], in Ovary, Granulosa Cells, Cell Line, Transformed (PMID 33290805)
- cyanoginosin LR results in increased autophagy, in Ovary, Granulosa Cells, Cell Line, Transformed (PMID 33290805)
- cyanoginosin LR results in increased autophagy, in Ovary (PMID 33290805)
- ERN1 protein affects the reaction [cyanoginosin LR results in increased autophagy], in Ovary, Granulosa Cells, Cell Line, Transformed (PMID 33290805)
- STO 609 inhibits the reaction [cyanoginosin LR results in increased autophagy], in Ovary (PMID 33290805)
- cyanoginosin LR results in increased cell chemotaxis, in Testis, Cell Line, Transformed (PMID 36288207)
- Wortmannin inhibits the reaction [cyanoginosin LR results in increased cell chemotaxis], in Testis, Cell Line, Transformed (PMID 36288207)
- cyanoginosin LR results in decreased cell population proliferation, in Sertoli Cells, Cells, Cultured (PMID 25986756)
- cyanoginosin LR results in decreased cell population proliferation, in Prostate (PMID 28189720)
- cyanoginosin LR results in increased cell population proliferation, in Ovary (PMID 35032610)
- cyanoginosin LR results in increased cell population proliferation, in Testis, Cell Line, Transformed (PMID 36288207)
- Wortmannin inhibits the reaction [cyanoginosin LR results in increased cell population proliferation], in Testis, Cell Line, Transformed (PMID 36288207)
- cyanoginosin LR affects cellular calcium ion homeostasis, in Ovary, Granulosa Cells, Cell Line, Transformed (PMID 33290805)
- cyanoginosin LR results in decreased cellular metabolic process, in Insulin-Secreting Cells, Cell Line, Tumor (PMID 32142839)
- cyanoginosin LR results in decreased cellular metabolic process, in Granulosa Cells, Cells, Cultured (PMID 35032610)
- cyanoginosin LR results in increased cellular metabolic process, in Testis, Cell Line, Transformed (PMID 36288207)
- cyanoginosin LR results in increased cellular response to DNA damage stimulus, in Oocytes (PMID 33290805)
- cyanoginosin LR results in increased collagen biosynthetic process, in Prostate (PMID 28189720)
- cyanoginosin LR results in increased collagen fibril organization, in Ovary (PMID 35032610)
- [[cyanoginosin LR results in decreased mitochondrial membrane organization] which affects regulation of mitochondrial membrane permeability] which affects DNA transport, in Granulosa Cells, Cells, Cultured, Mitochondria (PMID 35032610)
- Ethidium inhibits the reaction [[[cyanoginosin LR results in decreased mitochondrial membrane organization] which affects regulation of mitochondrial membrane permeability] which affects DNA transport], in Granulosa Cells, Cells, Cultured, Mitochondria (PMID 35032610)
- cyanoginosin LR results in decreased embryo development, in Embryo, Mammalian (PMID 36206955)
- cyanoginosin LR results in decreased embryo implantation, in Embryo, Mammalian (PMID 36206955)
- cyanoginosin LR affects estrogen biosynthetic process, in Serum (PMID 28189720)
- cyanoginosin LR affects estrogen metabolic process, in Serum (PMID 36206955)
- [cyanoginosin LR affects estrogen metabolic process] which results in decreased abundance of Estrogens, in Serum (PMID 36206955)
- [cyanoginosin LR affects mitotic cell cycle process] which results in decreased G0 to G1 transition, in Testis, Cell Line, Transformed (PMID 36288207)
- Wortmannin inhibits the reaction [[cyanoginosin LR affects mitotic cell cycle process] which results in decreased G0 to G1 transition], in Testis, Cell Line, Transformed (PMID 36288207)
- cyanoginosin LR affects glucose homeostasis, in Serum (PMID 29777831)
- cyanoginosin LR affects glutathione metabolic process, in Liver (PMID 32061150)
- [cyanoginosin LR affects glutathione metabolic process] which results in decreased abundance of Glutathione, in Liver (PMID 32061150)
- cyanoginosin LR results in increased glutathione metabolic process, in Hippocampus (PMID 30076769)
- [cyanoginosin LR results in increased glutathione metabolic process] which results in decreased abundance of Glutathione, in Hippocampus (PMID 30076769)
- [cyanoginosin LR results in increased glutathione metabolic process] which results in increased abundance of Glutathione Disulfide, in Hippocampus (PMID 30076769)
- Thioctic Acid inhibits the reaction [[cyanoginosin LR affects glutathione metabolic process] which results in decreased abundance of Glutathione], in Liver (PMID 32061150)
- cyanoginosin LR results in decreased hemopoiesis, in Blood (PMID 23454832)
- cyanoginosin LR results in increased inflammatory response, in Bile Ducts (PMID 33474710)
- cyanoginosin LR results in increased leukocyte migration involved in inflammatory response, in Prostate (PMID 28189720)
- cyanoginosin LR results in increased leukocyte migration involved in inflammatory response, in Ovary (PMID 35032610)
- cyanoginosin LR affects lipid catabolic process, in Liver (PMID 32061150)
- [cyanoginosin LR affects lipid catabolic process] which results in increased abundance of Malondialdehyde, in Liver (PMID 32061150)
- [cyanoginosin LR co-treated with Kainic Acid] affects lipid catabolic process, in Hippocampus (PMID 34352349)
- [[cyanoginosin LR co-treated with Kainic Acid] results in increased lipid catabolic process] which affects the abundance of Malondialdehyde, in Hippocampus (PMID 34352349)
- Thioctic Acid inhibits the reaction [[cyanoginosin LR affects lipid catabolic process] which results in increased abundance of Malondialdehyde], in Liver (PMID 32061150)
- cyanoginosin LR results in increased lipid oxidation, in Hippocampus (PMID 30076769)
- [cyanoginosin LR results in increased lipid oxidation] which results in increased abundance of 4-hydroxy-2-nonenal, in Hippocampus (PMID 30076769)
- cyanoginosin LR results in decreased luteinization, in Ovarian Follicle (PMID 37342990)
- cyanoginosin LR affects micronucleus organization, in Bone Marrow (PMID 23454832)
- cyanoginosin LR results in decreased mitochondrial membrane organization, in Granulosa Cells, Cells, Cultured, Mitochondria (PMID 35032610)
- [cyanoginosin LR results in decreased mitochondrial membrane organization] which affects regulation of mitochondrial membrane permeability, in Granulosa Cells, Cells, Cultured, Mitochondria (PMID 35032610)
- cyanoginosin LR affects mitotic cell cycle process, in Testis, Cell Line, Transformed (PMID 36288207)
- [cyanoginosin LR affects mitotic cell cycle process] which results in increased mitotic S phase, in Testis, Cell Line, Transformed (PMID 36288207)
- Wortmannin inhibits the reaction [[cyanoginosin LR affects mitotic cell cycle process] which results in increased mitotic S phase], in Testis, Cell Line, Transformed (PMID 36288207)
- 4-methylumbelliferone 8-carbaldehyde inhibits the reaction [cyanoginosin LR results in increased necrotic cell death], in Oocytes (PMID 33290805)
- cyanoginosin LR results in increased necrotic cell death, in Oocytes (PMID 33290805)
- cyanoginosin LR results in increased negative regulation of apoptotic process, in Urinary Bladder (PMID 36115647)
- cyanoginosin LR results in increased negative regulation of apoptotic process, in Ureter, Urothelium, Cell Line (PMID 36115647)
- MK 2206 inhibits the reaction [cyanoginosin LR results in increased negative regulation of apoptotic process], in Ureter, Urothelium, Cell Line (PMID 36115647)
- cyanoginosin LR affects negative regulation of cell population proliferation, in Bone Marrow (PMID 23454832)
- cyanoginosin LR results in increased negative regulation of glutathione peroxidase activity, in Hippocampus (PMID 30076769)
- cyanoginosin LR affects negative regulation of interleukin-3 production, in Serum (PMID 23454832)
- cyanoginosin LR results in increased negative regulation of ovulation, in Ovarian Follicle (PMID 37342990)
- cyanoginosin LR results in increased negative regulation of phosphoprotein phosphatase activity, in Liver (PMID 8396333)
- Rifamycins inhibits the reaction [cyanoginosin LR results in increased negative regulation of phosphoprotein phosphatase activity], in Liver (PMID 8396333)
- cyanoginosin LR results in increased negative regulation of progesterone secretion, in Ovarian Follicle (PMID 37342990)
- [cyanoginosin LR co-treated with Kainic Acid] results in increased neuron death, in CA3 Region, Hippocampal, Pyramidal Cells (PMID 34352349)
- cyanoginosin LR results in increased ovarian follicle atresia, in Ovarian Follicle (PMID 35032610)
- cyanoginosin LR results in decreased phosphoprotein phosphatase activity, in Myoblasts, Cell Line, Transformed (PMID 31714646)
- cyanoginosin LR results in decreased phosphoprotein phosphatase activity, in Liver (PMID 32073747)
- cyanoginosin LR affects piRNA processing, in Testis (PMID 28414124)
- cyanoginosin LR affects porphyrin-containing compound metabolic process, in Serum (PMID 26984711)
- [cyanoginosin LR affects porphyrin-containing compound metabolic process] which results in increased abundance of Bilirubin, in Serum (PMID 26984711)
- 3-methyladenine inhibits the reaction [cyanoginosin LR results in increased positive regulation of apoptotic process], in Sertoli Cells, Cell Line (PMID 34175825)
- cyanoginosin LR affects positive regulation of apoptotic process, in Testis (PMID 23891578)
- cyanoginosin LR results in decreased positive regulation of apoptotic process, in Bone Marrow (PMID 23454832)
- cyanoginosin LR results in increased positive regulation of apoptotic process, in Testis (PMID 37848122)
- cyanoginosin LR results in increased positive regulation of apoptotic process, in Sertoli Cells, Cell Line (PMID 34175825)
- [Microplastics binds to cyanoginosin LR] which results in increased positive regulation of apoptotic process, in Testis (PMID 37848122)
- Microplastics promotes the reaction [cyanoginosin LR results in increased positive regulation of apoptotic process], in Testis (PMID 37848122)
- cyanoginosin LR results in increased positive regulation of cellular extravasation, in Liver (PMID 26984711)
- cyanoginosin LR results in increased positive regulation of epithelial tube formation, in Ureter, Urothelium, Cell Line (PMID 36115647)
- Sirolimus inhibits the reaction [cyanoginosin LR results in increased positive regulation of epithelial tube formation], in Ureter, Urothelium, Cell Line (PMID 36115647)
- cyanoginosin LR results in increased positive regulation of neuron death, in CA1 Region, Hippocampal, Pyramidal Cells (PMID 30076769)
- cyanoginosin LR results in increased positive regulation of neuron death, in CA3 Region, Hippocampal, Pyramidal Cells (PMID 30076769)
- GPX1 gene inhibits the reaction [cyanoginosin LR results in increased positive regulation of neuron death], in CA1 Region, Hippocampal, Pyramidal Cells (PMID 30076769)
- GPX1 gene inhibits the reaction [cyanoginosin LR results in increased positive regulation of neuron death], in CA3 Region, Hippocampal, Pyramidal Cells (PMID 30076769)
- pyrrolidine dithiocarbamic acid inhibits the reaction [cyanoginosin LR results in increased positive regulation of neuron death], in CA1 Region, Hippocampal, Pyramidal Cells (PMID 30076769)
- pyrrolidine dithiocarbamic acid inhibits the reaction [cyanoginosin LR results in increased positive regulation of neuron death], in CA3 Region, Hippocampal, Pyramidal Cells (PMID 30076769)
- cyanoginosin LR results in increased positive regulation of NF-kappaB transcription factor activity, in Hippocampus (PMID 30076769)
- cyanoginosin LR results in increased positive regulation of NLRP3 inflammasome complex assembly, in Liver, Hepatocytes (PMID 33078829)
- cyanoginosin LR results in increased positive regulation of reactive oxygen species biosynthetic process, in Hippocampus, Synaptosomes (PMID 30076769)
- cyanoginosin LR affects positive regulation of tumor necrosis factor production, in Serum (PMID 23454832)
- cyanoginosin LR results in increased positive regulation of urothelial cell proliferation, in Ureter, Urothelium, Cell Line (PMID 36115647)
- MK 2206 inhibits the reaction [cyanoginosin LR results in increased positive regulation of urothelial cell proliferation], in Ureter, Urothelium, Cell Line (PMID 36115647)
- cyanoginosin LR affects progesterone metabolic process, in Serum (PMID 36206955)
- [cyanoginosin LR affects progesterone metabolic process] which results in decreased abundance of Progesterone, in Serum (PMID 36206955)
- cyanoginosin LR results in decreased prostate glandular acinus development, in Prostate (PMID 28189720)
- 4-methylumbelliferone 8-carbaldehyde inhibits the reaction [cyanoginosin LR results in increased protein lipidation], in Ovary (PMID 33290805)
- CAMKK2 protein affects the reaction [cyanoginosin LR results in increased protein lipidation], in Ovary, Granulosa Cells, Cell Line, Transformed (PMID 33290805)
- cyanoginosin LR results in increased protein lipidation, in Ovary, Granulosa Cells, Cell Line, Transformed (PMID 33290805)
- cyanoginosin LR results in increased protein lipidation, in Ovary (PMID 33290805)
- ERN1 protein affects the reaction [cyanoginosin LR results in increased protein lipidation], in Ovary, Granulosa Cells, Cell Line, Transformed (PMID 33290805)
- STO 609 inhibits the reaction [cyanoginosin LR results in increased protein lipidation], in Ovary (PMID 33290805)
- [cyanoginosin LR co-treated with Kainic Acid] results in increased protein oxidation, in Hippocampus (PMID 34352349)
- cyanoginosin LR results in increased protein oxidation, in Hippocampus (PMID 30076769)
- cyanoginosin LR results in increased pyroptosis, in Liver, Hepatocytes, Cell Line (PMID 33078829)
- cyanoginosin LR affects reactive oxygen species metabolic process, in Liver (PMID 32061150)
- [cyanoginosin LR affects reactive oxygen species metabolic process] which results in increased abundance of Reactive Oxygen Species, in Liver (PMID 32061150)
- [cyanoginosin LR co-treated with Kainic Acid] affects reactive oxygen species metabolic process, in Hippocampus (PMID 34352349)
- [[cyanoginosin LR co-treated with Kainic Acid] affects reactive oxygen species metabolic process] which results in increased abundance of Reactive Oxygen Species, in Hippocampus (PMID 34352349)
- Thioctic Acid inhibits the reaction [[cyanoginosin LR affects reactive oxygen species metabolic process] which results in increased abundance of Reactive Oxygen Species], in Liver (PMID 32061150)
- cyanoginosin LR affects regulation of apoptotic process, in Ureter, Urothelium, Cell Line (PMID 36115647)
- cyanoginosin LR affects regulation of carbohydrate metabolic process, in Serum (PMID 26984711)
- cyanoginosin LR affects regulation of carbohydrate metabolic process, in Liver (PMID 26984711)
- [cyanoginosin LR affects regulation of carbohydrate metabolic process] which results in decreased abundance of Glucose, in Liver (PMID 26984711)
- [cyanoginosin LR affects regulation of carbohydrate metabolic process] which results in decreased abundance of Glycogen, in Liver (PMID 26984711)
- [cyanoginosin LR affects regulation of carbohydrate metabolic process] which results in increased abundance of Blood Glucose, in Serum (PMID 26984711)
- [cyanoginosin LR affects regulation of carbohydrate metabolic process] which results in increased abundance of Lactic Acid, in Serum (PMID 26984711)
- [cyanoginosin LR affects regulation of carbohydrate metabolic process] which results in increased abundance of Lactic Acid, in Liver (PMID 26984711)
- [cyanoginosin LR affects regulation of carbohydrate metabolic process] which results in increased abundance of Pyruvic Acid, in Serum (PMID 26984711)
- [cyanoginosin LR affects regulation of carbohydrate metabolic process] which results in increased abundance of Pyruvic Acid, in Liver (PMID 26984711)
- cyanoginosin LR affects regulation of cellular amino acid metabolic process, in Serum (PMID 26984711)
- cyanoginosin LR affects regulation of cellular amino acid metabolic process, in Liver (PMID 26984711)
- [cyanoginosin LR affects regulation of cellular amino acid metabolic process] which affects the abundance of Amino Acids, in Serum (PMID 26984711)
- [cyanoginosin LR affects regulation of cellular amino acid metabolic process] which results in increased abundance of Amino Acids, in Liver (PMID 26984711)
- [cyanoginosin LR affects regulation of cellular amino acid metabolic process] which results in increased abundance of Creatine, in Serum (PMID 26984711)
- [cyanoginosin LR affects regulation of cellular amino acid metabolic process] which results in increased abundance of Creatine, in Liver (PMID 26984711)
- cyanoginosin LR affects regulation of lipid metabolic process, in Serum (PMID 26984711)
- cyanoginosin LR affects regulation of lipid metabolic process, in Liver (PMID 26984711)
- [cyanoginosin LR affects regulation of lipid metabolic process] which results in decreased abundance of Acetone, in Serum (PMID 26984711)
- [cyanoginosin LR affects regulation of lipid metabolic process] which results in decreased abundance of Glycerol, in Liver (PMID 26984711)
- [cyanoginosin LR affects regulation of lipid metabolic process] which results in decreased abundance of Triglycerides, in Serum (PMID 26984711)
- [cyanoginosin LR affects regulation of lipid metabolic process] which results in increased abundance of acetoacetic acid, in Liver (PMID 26984711)
- [cyanoginosin LR affects regulation of lipid metabolic process] which results in increased abundance of Choline, in Serum (PMID 26984711)
- [cyanoginosin LR affects regulation of lipid metabolic process] which results in increased abundance of Choline, in Liver (PMID 26984711)
- [cyanoginosin LR affects regulation of lipid metabolic process] which results in increased abundance of Glycerol, in Serum (PMID 26984711)
- [cyanoginosin LR affects regulation of lipid metabolic process] which results in increased abundance of Glycerylphosphorylcholine, in Serum (PMID 26984711)
- [cyanoginosin LR affects regulation of lipid metabolic process] which results in increased abundance of Phosphorylcholine, in Serum (PMID 26984711)
- cyanoginosin LR affects regulation of metabolic process, in Serum (PMID 26984711)
- cyanoginosin LR affects regulation of metabolic process, in Liver (PMID 26984711)
- [cyanoginosin LR affects regulation of metabolic process] which results in decreased abundance of Adenosine Monophosphate, in Liver (PMID 26984711)
- [cyanoginosin LR affects regulation of metabolic process] which results in increased abundance of Acetic Acid, in Liver (PMID 26984711)
- [cyanoginosin LR affects regulation of metabolic process] which results in increased abundance of Allantoin, in Serum (PMID 26984711)
- [cyanoginosin LR affects regulation of metabolic process] which results in increased abundance of Betaine, in Serum (PMID 26984711)
- [cyanoginosin LR affects regulation of metabolic process] which results in increased abundance of Citric Acid, in Serum (PMID 26984711)
- [cyanoginosin LR affects regulation of metabolic process] which results in increased abundance of dimethylglycine, in Serum (PMID 26984711)
- [cyanoginosin LR affects regulation of metabolic process] which results in increased abundance of Ethanolamine, in Liver (PMID 26984711)
- [cyanoginosin LR affects regulation of metabolic process] which results in increased abundance of gamma-Aminobutyric Acid, in Liver (PMID 26984711)
- [cyanoginosin LR affects regulation of metabolic process] which results in increased abundance of Glutathione, in Liver (PMID 26984711)
- [cyanoginosin LR affects regulation of metabolic process] which results in increased abundance of Inositol, in Liver (PMID 26984711)
- [cyanoginosin LR affects regulation of metabolic process] which results in increased abundance of isobutyric acid, in Serum (PMID 26984711)
- [cyanoginosin LR affects regulation of metabolic process] which results in increased abundance of Succinic Acid, in Serum (PMID 26984711)
- [cyanoginosin LR affects regulation of metabolic process] which results in increased abundance of Succinic Acid, in Liver (PMID 26984711)
- [cyanoginosin LR affects regulation of metabolic process] which results in increased abundance of Xanthine, in Liver (PMID 26984711)
- cyanoginosin LR results in decreased spermatid development, in Testis (PMID 37848122)
- [Microplastics binds to cyanoginosin LR] which results in decreased spermatid development, in Testis (PMID 37848122)
- Microplastics promotes the reaction [cyanoginosin LR results in decreased spermatid development], in Testis (PMID 37848122)
- cyanoginosin LR results in decreased superoxide dismutase activity, in Liver (PMID 32061150)
- Thioctic Acid inhibits the reaction [cyanoginosin LR results in decreased superoxide dismutase activity], in Liver (PMID 32061150)
- cyanoginosin LR results in increased testosterone biosynthetic process, in Serum (PMID 28189720)
- [[cyanoginosin LR co-treated with Microplastics] results in decreased testosterone secretion] which results in decreased abundance of Testosterone, in Testis, Serum (PMID 37848122)
- [cyanoginosin LR results in decreased testosterone secretion] which results in decreased abundance of Testosterone, in Testis, Serum (PMID 37848122)
- cyanoginosin LR results in decreased vasculature development, in Corpus Luteum (PMID 36206955)
- cyanoginosin LR results in increased wound healing, spreading of cells, in Testis, Cell Line, Transformed (PMID 36288207)
- Wortmannin inhibits the reaction [cyanoginosin LR results in increased wound healing, spreading of cells], in Testis, Cell Line, Transformed (PMID 36288207)
